MNXR123500: cis-delta11-3-hydroxyC30:1-[acyl-carrier protein] dehydratase

Reaction: O-[S-(3R-hydroxy-11Z-triacontenoylpantetheine)-4'-phosphoryl]-L-serine residue = O-[S-(2E,11Z-triacontadienoylpantetheine)-4'-phosphoryl]-L-serine residue + H2O
Mass and charge balanced.
Compounds:
- O-[S-(3R-hydroxy-11Z-triacontenoylpantetheine)-4'-phosphoryl]-L-serine residue (MNXM11072; chebi:87866), C44H81N3O10PS*2, charge -1, SMILES [*]N[C@@H](COP(=O)([O-])OCC(C)(C)[C@@H](O)C(=O)NCCC(=O)NCCSC(=O)C[C@H](O)CCCCCCC/C=C\CCCCCCCCCCCCCCCCCC)C([*])=O
- O-[S-(2E,11Z-triacontadienoylpantetheine)-4'-phosphoryl]-L-serine residue (MNXM13122; chebi:87867), C44H79N3O9PS*2, charge -1, SMILES [*]N[C@@H](COP(=O)([O-])OCC(C)(C)[C@@H](O)C(=O)NCCC(=O)NCCSC(=O)/C=C/CCCCCCC/C=C\CCCCCCCCCCCCCCCCCC)C([*])=O
- H2O (WATER; mnx:WATER), H2O, charge 0, SMILES [H]O[H]
EC numbers: 4.2.1.M1

The same reaction in each source database:
- MetaCyc RXN1G-188: a cis-delta11-3-hydroxyC30:1-[acp] => a trans-delta2-cis-delta11-C30:2-[acp] + H2O
- ModelSEED rxn26583 (cis-delta11-3-hydroxyC30:1-[acyl-carrier protein] dehydratase; RXN1G-188.c): a cis-delta11-3-hydroxyC30:1-[acp] = H2O + a trans-delta2-cis-delta11-C30:2-[acp]
